HAR1A (Homo sapiens): relations recorded in Comparative Toxicogenomics Database
Pathway Commons computed the links between genes from records about chemicals. Many just mean that two genes share a chemical or a treatment in the cited papers.

HAR1A has its expression controlled by ESR2 [PMID 20404318].
HAR1A is affected by 17beta-estradiol [PMID 20404318]; benzo[a]pyrene [PMID 30157460]; lead(0) [PMID 19921347]; valproic acid [PMID 29154799].